Reaction: 2-Thio-N6-L-threonylcarbamoyladenine in tRNA + S-Adenosyl-L-methionine <=> 2-Methylthio-N6-L-threonylcarbamoyladenine in tRNA + S-Adenosyl-L-homocysteine
KEGG reaction R10651

Equation
2-Thio-N6-L-threonylcarbamoyladenine in tRNA + S-Adenosyl-L-methionine <=> 2-Methylthio-N6-L-threonylcarbamoyladenine in tRNA + S-Adenosyl-L-homocysteine

Compounds
  S-Adenosyl-L-methionine (C00019, C15H22N6O5S)
  S-Adenosyl-L-homocysteine (C00021, C14H20N6O5S)
  2-Methylthio-N6-L-threonylcarbamoyladenine in tRNA (C20752, C16H23N6O11PS(C5H8O6PR)n(C5H8O6PR)n)
  2-Thio-N6-L-threonylcarbamoyladenine in tRNA (C20754, C15H21N6O11PS(C5H8O6PR)n(C5H8O6PR)n)

Substrate-product pairs
  S-Adenosyl-L-methionine / S-Adenosyl-L-homocysteine (RC00003)
  2-Methylthio-N6-L-threonylcarbamoyladenine in tRNA / 2-Thio-N6-L-threonylcarbamoyladenine in tRNA (RC00980)

Enzymes
  tRNA (N6-L-threonylcarbamoyladenosine37-C2)-methylthiotransferase (EC 2.8.4.5)
